Reaction: chlorophyll a (MNXM1108239) = chlorophyll a' (MNXM167423)
Not balanced or not checked.

The same reaction in each source database:
- ModelSEED: Chlorophyll a = H+ + chlorophyll a'

Names: RXNQT-4381.c

Source identifiers: ModelSEED rxn37856
MetaNetX MNXR182503
